Antagonism, Thyroid Receptor leads to Increase, Cell cycle disruption
Key event relationship 3660, AOP-Wiki
Upstream event: Antagonism, Thyroid Receptor
Downstream event: Increase, Cell cycle disruption

Part of:
- Decreased thyroid hormone levels in the brain regulated via transport, metabolism and TR activation leading to decreased cognition and motor function (AOP 610)